Possible Homo sapiens genes, matched automatically to the figure's text: FGFR4, ERBB2, ERBB3, CDC42, HRAS, PDK1, AKT2

Caption: Major cell signaling pathways activated by bile acids in hepatocytes. Components of the JNK 1/2, extracellular-regulated kinases (ERK 1/2), and Ser/Thr kinase Akt/PKB (protein kinase B) signaling pathways are shown. Each signaling pathway consists of three sequentially acting kinases. GS, glycogen synthase; GSK-3, glycogen synthase kinase 3; PI3K, phosphoinositide-3-kinase; PDK-1, phosphoinositide-dependent protein kinase 1; Erb1/2/3, epidermal growth factor receptor family members; Rac/Rho;Cdc-42, small molecular weight GTP/GDP binding proteins involved in activating JNK 1/2 pathway; K-Ras and H-Ras, small molecular weight GTP/GDP binding proteins associated with activation of ERK 1/2 pathway; p90 rsk, p90 ribosomal 6 kinase; Ets, ETS domain transcription factor; CREB, c-AMP-responsive element binding protein; C/EBPβ, CCAAT enhancer binding protein β; GPCRs, G-protein-coupled receptors; FGF-R4, fibroblast growth factor receptor 4; TNF-R, tumor necrosis factor receptor; IL-1 R, interleukin 1 receptor; Fas-R, Fas receptor.
Paper: Bile acids as regulatory molecules. Phillip B. Hylemon, et al. J Lipid Res. 2009 Aug;50(8):1509-1520. PMC2724047, F5
Pathway figure: Major cell signaling pathways activated by bile acids in hepatocytes
